Relations of Homo sapiens KCNK4 in Comparative Toxicogenomics Database, through Pathway Commons

KCNK4 is affected by Aflatoxin B2 alpha [PMID 30157460]; Licochalcone B [PMID 33647349]; Niflumic acid [PMID 16075240]; Resveratrol [PMID 23557933]; aflatoxin B1 [PMID 27153756, 30157460]; arachidonic acid [PMID 10767409, 16075240]; benzo[a]pyrene [PMID 27901495, 30157460]; benzo[e]pyrene [PMID 30157460]; cadmium atom [PMID 24376830]; flufenamic acid [PMID 16075240]; mefenamic acid [PMID 16075240]; methapyrilene [PMID 30157460]; testosterone [PMID 33359661].